Organism: Homo sapiens
Source: CollecTRI2
Regulator class: transcription cofactor
Content: signed links from curated resources and from text mining of abstracts (ExTRI2); counts in brackets are statements of an increase or a decrease

Activated targets (31):
- CFL1 (cofilin 1): ExTRI2; PMID 23085994
- AQP2 (aquaporin 2): ExTRI2 (4 up, 0 down); PMID 34925053
- GDF10 (growth differentiation factor 10): ExTRI2; PMID 19640905
- CCND1 (cyclin D1): ExTRI2 (3 up, 0 down); PMID 33363146, 27065319, 34794217
- ROCK2 (Rho associated coiled-coil containing protein kinase 2): ExTRI2; PMID 36096674
- RELA (RELA proto-oncogene, NF-kB subunit): ExTRI2 (3 up, 0 down); PMID 23482348, 30344954
- MEF2A (myocyte enhancer factor 2A): ExTRI2 (2 up, 0 down); PMID 24375477, 16980305
- MMP1 (matrix metallopeptidase 1): ExTRI2; PMID 23482348
- SERPINE1 (serpin family E member 1): ExTRI2; PMID 27998979
- HOXA11 (homeobox A11): ExTRI2; PMID 31971633
- IVNS1ABP (influenza virus NS1A binding protein): ExTRI2; PMID 24802111
- TFF1 (trefoil factor 1): ExTRI2 (2 up, 0 down); PMID 21078666
- MMP3 (matrix metallopeptidase 3): ExTRI2; PMID 23482348
- CTNNB1 (catenin beta 1): ExTRI2; PMID 33363146, 29197410, 35361238
- MMP9 (matrix metallopeptidase 9): ExTRI2; PMID 27065319
- PGR (progesterone receptor): ExTRI2 (2 up, 0 down); PMID 21078666
- SAA1 (serum amyloid A1): ExTRI2; PMID 27998979
- CCL20 (C-C motif chemokine ligand 20): ExTRI2; PMID 27998979
- NPHS1 (NPHS1 adhesion molecule, nephrin): ExTRI2 (4 up, 0 down); PMID 25411248, 12707390, 16501493, 19585264
- SNAI1 (snail family transcriptional repressor 1): ExTRI2 (2 up, 0 down); PMID 27065319, 33757527
- FSHB (follicle stimulating hormone subunit beta): ExTRI2; PMID 22673512
- SLC2A4 (solute carrier family 2 member 4): ExTRI2 (2 up, 0 down); PMID 18617516, 26538022
- FZD7 (frizzled class receptor 7): ExTRI2; PMID 34509526
- RHOA (ras homolog family member A): ExTRI2; PMID 21680739
- FOS (Fos proto-oncogene, AP-1 transcription factor subunit): ExTRI2; PMID 23482348
- ZEB1 (zinc finger E-box binding homeobox 1): ExTRI2; PMID 33363146
- PTPN11 (protein tyrosine phosphatase non-receptor type 11): ExTRI2; PMID 36096674
- AKT1 (AKT serine/threonine kinase 1): ExTRI2; PMID 33757527
- IL1B (interleukin 1 beta): ExTRI2; PMID 25411248, 27998979
- BCL2 (BCL2 apoptosis regulator): ExTRI2 (3 up, 0 down); PMID 31399951, 34794217
- PDLIM1 (PDZ and LIM domain 1): ExTRI2 (2 up, 0 down); PMID 21680739

Repressed targets (10):
- NPHS2 (NPHS2 stomatin family member, podocin): ExTRI2; PMID 16501493
- HSP90B1 (heat shock protein 90 beta family member 1): ExTRI2; PMID 19640905
- CDH1 (cadherin 1): ExTRI2; PMID 34673139
- SLC9A3 (solute carrier family 9 member A3): ExTRI2 (0 up, 3 down); PMID 11948184
- MYL11 (myosin light chain 11): ExTRI2; PMID 21085685
- IFI27 (interferon alpha inducible protein 27): ExTRI2; PMID 17018644
- DDIT3 (DNA damage inducible transcript 3): ExTRI2; PMID 19640905
- CDKN1B (cyclin dependent kinase inhibitor 1B): ExTRI2; PMID 17018644
- CD2AP (CD2 associated protein): ExTRI2; PMID 16501493
- BAX (BCL2 associated X, apoptosis regulator): ExTRI2 (0 up, 2 down); PMID 31399951

Targets with no sign in the literature, given a positive sign by the database's default rules (11):
- CXCL8 (C-X-C motif chemokine ligand 8): ExTRI2; PMID 25411248, 27998979
- CYP1A1 (cytochrome P450 family 1 subfamily A member 1): ExTRI2; PMID 15364540
- DNASE1L3 (deoxyribonuclease 1L3): ExTRI2; PMID 15002038
- IL6 (interleukin 6): ExTRI2; PMID 27998979
- MAGI1 (membrane associated guanylate kinase, WW and PDZ domain containing 1): ExTRI2; PMID 12042308
- MICALL2 (MICAL like 2): ExTRI2; PMID 26538022
- MYH10 (myosin heavy chain 10): ExTRI2; PMID 34730180
- NR3C1 (nuclear receptor subfamily 3 group C member 1): ExTRI2; PMID 34925053
- RIPK1 (receptor interacting serine/threonine kinase 1): ExTRI2; PMID 29706658
- SLK (STE20 like kinase): ExTRI2; PMID 26094769
- UCHL1 (ubiquitin C-terminal hydrolase L1): ExTRI2; PMID 24662305

Regulator: ACTN4 (actinin alpha 4)
